Bifunctional protein folC (folC, b2315, UniProt P08192); also called Folylpolyglutamate synthase, Folylpoly-gamma-glutamate synthetase, FPGS, Tetrahydrofolylpolyglutamate synthase, Tetrahydrofolate synthase, Dihydrofolate synthase

Organism: Escherichia coli K-12 MG1655
EC: 6.3.2.12, 6.3.2.17
General function: Involved in tetrahydrofolylpolyglutamate synthase activity
Specific function: Conversion of folates to polyglutamate derivatives

Reactions:
7,8-Dihydropteroic acid + Adenosine triphosphate + L-Glutamic acid + L-Glutamate => Adenosine diphosphate + Phosphate + Hydrogen ion + 7,8-dihydrofolate monoglutamate + ADP + Dihydrofolic acid
a tetrahydrofolate-glutamate + L-Glutamate + Adenosine triphosphate => a tetrahydrofolate-glutamate + Phosphate + ADP
an N10-formyl-tetrahydrofolate + L-Glutamate + Adenosine triphosphate => an N10-formyl-tetrahydrofolate + ADP + Phosphate
a 5,10-methylene-tetrahydrofolate + L-Glutamate + Adenosine triphosphate => a 5,10-methylene-tetrahydrofolate + Phosphate + ADP
Adenosine triphosphate + tetrahydropteroyl-(gamma-Glu)(n) + L-Glutamate => ADP + Inorganic phosphate + tetrahydropteroyl-(gamma-Glu)(n+1)

Metabolites:
7,8-Dihydropteroic acid; Adenosine triphosphate; ADP; Dihydrofolic acid; Hydrogen ion; Inorganic phosphate; L-Glutamate; Phosphate; Tetrahydrofolic acid; Tetrahydrofolyl-[Glu](2)

Gene Ontology:
Function: acid-amino acid ligase activity; adenyl nucleotide binding; adenyl ribonucleotide binding; ATP binding; binding; catalytic activity; ligase activity; ligase activity, forming carbon-nitrogen bonds; nucleoside binding; purine nucleoside binding; tetrahydrofolylpolyglutamate synthase activity
Process: biosynthetic process; cellular aromatic compound metabolic process; cellular metabolic process; folic acid and derivative biosynthetic process; folic acid and derivative metabolic process; metabolic process

References:
PMID 9278503, PMID 3040739, PMID 16738553, PMID 1989505, PMID 3040734, PMID 9205837